MNXR106659: Arogenate dehydrogenase

Reaction: CO2 + NADPH + L-tyrosine = NADP(+) + L-arogenate
Mass and charge balanced.
Compounds:
- CO2 (MNXM13; chebi:16526), CO2, charge 0, SMILES O=C=O
- NADPH (MNXM738702; chebi:57783), C21H26N7O17P3, charge -4, SMILES NC(=O)C1=CN([C@@H]2O[C@H](COP(=O)([O-])OP(=O)([O-])OC[C@H]3O[C@@H](N4C=NC5=C4N=CN=C5N)[C@H](OP(=O)([O-])[O-])[C@@H]3O)[C@@H](O)[C@H]2O)C=CC1
- L-tyrosine (MNXM76; chebi:58315), C9H11NO3, charge 0, SMILES [NH3+][C@@H](CC1=CC=C(O)C=C1)C(=O)[O-]
- NADP(+) (MNXM5; chebi:58349), C21H25N7O17P3, charge -3, SMILES NC(=O)C1=CC=C[N+]([C@@H]2O[C@H](COP(=O)([O-])OP(=O)([O-])OC[C@H]3O[C@@H](N4C=NC5=C4N=CN=C5N)[C@H](OP(=O)([O-])[O-])[C@@H]3O)[C@@H](O)[C@H]2O)=C1
- L-arogenate (MNXM696; chebi:58180), C10H12NO5, charge -1, SMILES [NH3+][C@@H](CC1(C(=O)[O-])C=CC(O)C=C1)C(=O)[O-]
EC numbers: 1.3.1.78 (arogenate dehydrogenase (NADP(+))); 1.3.1.79 (arogenate dehydrogenase [NAD(P)(+)])

The same reaction in each source database:
- BiGG ARODH_h (Arogenate dehydrogenase): CO2 CO2 + Nicotinamide adenine dinucleotide phosphate - reduced + L-Tyrosine = Nicotinamide adenine dinucleotide phosphate + L-Arogenate
- KEGG R00733 (L-arogenate:NADP+ oxidoreductase): L-Arogenate + NADP+ <=> L-Tyrosine + CO2 + NADPH + H+
- MetaCyc RXN-5682: L-arogenate + NADP+ => L-tyrosine + CO2 + NADPH
- Rhea 15417: L-arogenate + NADP(+) = L-tyrosine + CO2 + NADPH
- SABIO-RK 1096: NADP+ + L-Arogenate = H+ + L-Tyrosine + NADPH + CO2
- ModelSEED rxn00526 (L-arogenate:NADP+ oxidoreductase; L-arogenate:NADP+ oxidoreductase (decarboxylating); R00733; TyrAAT1; TyrAAT2; TyrAa; arogenate dehydrogenase (NADP+); arogenic dehydrogenase (ambiguous); pretyrosine dehydrogenase (ambiguous)): NADP + Pretyrosine = NADPH + CO2 + L-Tyrosine
- ModelSEED rxn24109 (arogenic dehydrogenase (ambiguous); L-arogenate:NADP+ oxidoreductase; L-arogenate:NADP+ oxidoreductase (decarboxylating); RXN-5682.d; TyrAAT1; TyrAAT2; TyrAa; arogenate dehydrogenase (NADP+); pretyrosine dehydrogenase (ambiguous)): NADP + Pretyrosine = NADPH + CO2 + L-Tyrosine
- VMH L_ARONR: Nicotinamide adenine dinucleotide phosphate + L-Arogenate => Nicotinamide adenine dinucleotide phosphate - reduced + Carbon dioxide + L-tyrosine
